# Eukaryotic Riboflavin Transporter (E-RFT)
Organism: Homo sapiens
Source: TCDB, family

Members (3):
SLC52A1, SLC52A2, SLC52A3